A KEGG ortholog group

## Pathways
* Nucleotide excision repair (map03420)

## Functional classification
* KEGG Orthology (KO) > Brite Hierarchies > Protein families: genetic information processing > DNA repair and recombination proteins
* Enzymes > 5. Isomerases > 5.6  Isomerases altering macromolecular conformation > 5.6.2  Enzymes altering nucleic acid conformation > 5.6.2.4  DNA 3'-5' helicase
* DNA repair and recombination proteins > Prokaryotic type > SSBR (single strand breaks repair) > NER (nucleotide excision repair) > TCR (transcription coupled repair) factors > TRCF (transcription-repair coupling factor)

Name of this ortholog: transcription-repair coupling factor (superfamily II helicase)
KEGG ortholog K03723
Symbol: mfd
EC: 5.6.2.4

## Genes in model organisms
* Escherichia coli K-12 MG1655: mfd
* Bacillus subtilis subsp. subtilis 168: mfd
* Mycobacterium tuberculosis H37Rv: mfd
* Pseudomonas aeruginosa PAO1: mfd
* Synechocystis sp. PCC 6803: mfd

## Cross-references
* COG: COG1197

## References
* Srivastava DB and Darst SA. Derepression of bacterial transcription-repair coupling factor is associated with a profound conformational change. J Mol Biol 406:275-84 (2011) doi:10.1016/j.jmb.2010.12.004
